Increased Cholinergic Signaling leads to Impaired coordination and movement
Key event relationship 2011, AOP-Wiki
Upstream event: Increased Cholinergic Signaling
Downstream event: Impaired coordination and movement

Part of:
- Acetylcholinesterase Inhibition leading to Acute Mortality via Impaired Coordination & Movement​ (AOP 312)